Organism: Pseudomonas aeruginosa PAO1
Location: Cytoplasmic
General function: cellular amino acid metabolic process, oxoacid metabolic process, metabolic process
Specific function: oxidoreductase activity, acting on the aldehyde or oxo group of donors, disulfide as acceptor

Gene Ontology:
Function: oxidoreductase activity, acting on the aldehyde or oxo group of donors, disulfide as acceptor
Process: cellular amino acid metabolic process; oxoacid metabolic process; metabolic process

Protein: 2-oxoisovalerate dehydrogenase (alpha subunit) branched-chain alpha-keto acid decarboxylase; 3-methyl-2-oxobutanoate dehydrogenase (lipoamide) (bkdA1, PA2247)